diphenylacetic acid
Homo sapiens, Comparative Toxicogenomics Database, MeSH C037760

Interactions in context:
- UGT1A10 protein results in increased glucuronidation of diphenylacetic acid (PMID 15117964)
- UGT1A3 protein results in increased glucuronidation of diphenylacetic acid (PMID 15117964)
- UGT1A7 protein results in increased glucuronidation of diphenylacetic acid (PMID 15117964)
- UGT1A8 protein results in increased glucuronidation of diphenylacetic acid (PMID 15117964)
